# formyl peptide fmlp 7tm a
Organism: Homo sapiens
Source: HPMR, functional category of intercellular communication
Parent category: receptor

Members (5):
- C3AR1, FPR1, FPR2, FPR3, GPR32